Model of the SIF2-mediated signaling pathway
STRESS INDUCED FACTOR 2, a Leucine-Rich Repeat Kinase Regulates Basal Plant Pathogen Defense. Ning Yuan, et al. Plant Physiol. 2018 Apr;176(4):3062-3080. PMC5884590, F11

Model of the SIF2-mediated signaling pathway. Upon pathogen infection, SIF2 binds a PAMP elicitor, resulting in the formation of the SIF2-elicitor-BAK1 complex. MEKK1 is phosphorylated by the activated kinase domain of BAK1 and/or SIF2, leading to the activation of MKK4/5 and, finally, MPK3/6. The active MPK3/6 then interacts with the downstream WRKY protein(s), which positively regulate(s) WRKY53. The phosphorylated MEKK1 also may interact with WRKY53 directly. WRKY53 and the other possibly involved WRKY proteins then induce the expression of resistance genes, ultimately leading to the activation of basal immunities, including callose deposition, ROS accumulation, and stomatal closure. Besides the SIF2-mediated signaling pathway, the other PRRs, such as FLS2 or EFR, also form a heterodimer with BAK1 and activate basal immunities through a similar signaling pathway. The SIF2-involved PTI pathway also may regulate calcium influx, and the increased amount of cytosolic calcium could induce the expression of pathogen resistance genes through the calcium-mediated signaling pathway via CDPKs, such as PHI1. The basal immunities also could be regulated by other mechanisms. For example, under the virulence pathogen infection, the ABA pathway could promote rapid stomatal closure. The verified steps and elements in this scheme are highlighted in red.

Candidate Homo sapiens genes, from OCR of the figure and alias matching: BAK1
